RHEA:37931: hydroperoxy icosatetraenoate isomerase

Enzyme classification: EC 5.4.4.7, hydroperoxy icosatetraenoate isomerase
Equation: (8S)-hydroperoxy-(5Z,9E,11Z,14Z)-eicosatetraenoate = (10R)-hydroxy-(8S,9S)-epoxy-(5Z,11Z,14Z)-eicosatrienoate
Left side:
- (8S)-hydroperoxy-(5Z,9E,11Z,14Z)-eicosatetraenoate [8(S)-HPETE(1−)]: CHEBI:75322; formula C20H31O4, charge -1; SMILES CCCCC/C=C\C/C=C\C=C\[C@H](C/C=C\CCCC(=O)[O-])OO
Right side:
- (10R)-hydroxy-(8S,9S)-epoxy-(5Z,11Z,14Z)-eicosatrienoate [(8S,9S)-epoxy-(10R)-hydroxyicosa-(5Z,11Z,14Z)-trienoate]: CHEBI:75327; formula C20H31O4, charge -1; SMILES CCCCC/C=C\C/C=C\[C@H](O)[C@H]1O[C@H]1C/C=C\CCCC(=O)[O-]
Reaction SMILES (left to right): CCCCC/C=C\C/C=C\C=C\[C@H](C/C=C\CCCC(=O)[O-])OO>>CCCCC/C=C\C/C=C\[C@H](O)[C@H]1O[C@H]1C/C=C\CCCC(=O)[O-]
Status: approved, chemically balanced.
Gene Ontology function: GO:0106255 hydroperoxy icosatetraenoate isomerase activity
Cross-references: MetaCyc RXN-14953
Specific form of: a hydroperoxyeicosatetraenoate = a hydroxy-epoxy-eicosatetraenoate (RHEA:55560)

Enzymes curated in Swiss-Prot (3 proteins, 3 organisms):
- Mus musculus (Mouse): Aloxe3, Hydroperoxide isomerase ALOXE3 (Q9WV07; physiological direction left-to-right; experimental; PMID:17045234)
- Homo sapiens (Human): ALOXE3, Hydroperoxide isomerase ALOXE3 (Q9BYJ1; physiological direction left-to-right; by similarity)
- Rattus norvegicus (Rat): Aloxe3, Hydroperoxide isomerase ALOXE3 (D3ZKX9; physiological direction left-to-right; by similarity)

Literature: PMID:17045234
